N-(9Z-octadecenoyl)-L-tryptophan + H2O = L-tryptophan + (9Z)-octadecenoate
Rhea reaction RHEA:64176

Left side:
- N-(9Z-octadecenoyl)-L-tryptophan [N-oleoyl-L-tryptophan(1−)]: CHEBI:149733; formula C29H43N2O3, charge -1; SMILES CCCCCCCC/C=C\CCCCCCCC(=O)N[C@@H](Cc1c[nH]c2ccccc12)C(=O)[O-]
- H2O [water]: CHEBI:15377; formula H2O, charge 0; SMILES O
Right side:
- L-tryptophan [L-tryptophan zwitterion]: CHEBI:57912; formula C11H12N2O2, charge 0; SMILES [NH3+][C@@H](Cc1c[nH]c2ccccc12)C(=O)[O-]
- (9Z)-octadecenoate [oleate]: CHEBI:30823; formula C18H33O2, charge -1; SMILES CCCCCCCC/C=C\CCCCCCCC(=O)[O-]
Reaction SMILES (left to right): [H][C@@](C/C1=C/NC2=C1C=CC=C2)(NC(=O)CCCCCCC/C=C\CCCCCCCC)C(=O)[O-].[H]O[H]>>[NH3+][C@@H](CC1=CNC2=C1C=CC=C2)C(=O)[O-].CCCCCCCC/C=C\CCCCCCCC(=O)[O-]
Status: approved, chemically balanced.
Gene Ontology function: GO:0004046 aminoacylase activity
Specific form of: an N-(fatty acyl)-L-tryptophan + H2O = L-tryptophan + a fatty acid (RHEA:64180)

Enzymes curated in Swiss-Prot (7 proteins, 6 organisms):
- Mus musculus (Mouse): Pm20d1, N-fatty-acyl-amino acid synthase/hydrolase PM20D1 (Q8C165; physiological direction left-to-right; experimental; PMID:32271712)
- Bos taurus (Bovine): PM20D1, N-fatty-acyl-amino acid synthase/hydrolase PM20D1 (Q2T9M7; physiological direction left-to-right; by similarity)
- Danio rerio (Zebrafish) (Brachydanio rerio): pm20d1.2, N-fatty-acyl-amino acid synthase/hydrolase PM20D1.2 (Q08BB2; physiological direction left-to-right; by similarity); pm20d1.1, N-fatty-acyl-amino acid synthase/hydrolase PM20D1.1 (Q32LT9; physiological direction left-to-right; by similarity)
- Gallus gallus (Chicken): PM20D1, N-fatty-acyl-amino acid synthase/hydrolase PM20D1 (Q5ZL18; physiological direction left-to-right; by similarity)
- Homo sapiens (Human): PM20D1, N-fatty-acyl-amino acid synthase/hydrolase PM20D1 (Q6GTS8; physiological direction left-to-right; by similarity)
- Xenopus tropicalis (Western clawed frog) (Silurana tropicalis): pm20d1, N-fatty-acyl-amino acid synthase/hydrolase PM20D1 (Q08BT9; physiological direction left-to-right; by similarity)

Literature: PMID:32271712
